ERK-mediated mechanisms of MG treatment
Activator Protein-1 Transcriptional Activity Drives Soluble Micrograft-Mediated Cell Migration and Promotes the Matrix Remodeling Machinery. Martina Balli, et al. Stem Cells Int. 2019;2019:6461580. PMC7012246, F7

Schematic representation of the ERK-mediated mechanisms of MG treatment. Upon MG treatment, healing-associated growth factors present in the soluble fraction of the micrograft activate the MAPK signaling pathway, resulting in the phosphorylation of ERK. c-Jun and Fra-1 undergo dimerization to form the transcription factor AP-1. Once phosphorylated by ERK, AP-1 stabilizes in the nucleus to bind promoter regions of Fosl1, establishing a feedback loop. Additionally, AP-1 also binds the promoter regions of wound healing-associated genes, such as those involved in the regulation of cell migration.
